Pathway figure: Detection of bacteria using antimicrobial polymer derived via ring-opening metathesis (romp) pathway
Paper: Detection of bacteria using antimicrobial polymer derived via ring-opening metathesis (romp) pathway. N. Ceren SÜER, et al. Turk J Chem. 2021;45(4):986-1003. PMC8517495, S2

Caption: Synthesis of monomer 1, monomer 2, and monomer 3.
